# TRPC3-TRPC4 channel complex, redox-sensitive

Organism: Sus scrofa
Source: CORUM
Purification: coimmunoprecipitation
Reference: PMID 16537542

Complex analysed in porcine aortic endothelial cells (PAECs). The authors propose TRPC3 and TRPC4 as subunits of native endothelial cation channels that are governed by the cellular redox state.

Subunits (2):
- TRPC3 (transient receptor potential cation channel subfamily C member 3): Transient receptor potential channel subfamily C member 3
- TRPC4 (transient receptor potential cation channel subfamily C member 4): Transient receptor potential channel subfamily C member 4

Functions: cation transmembrane transporter activity; cation transport; ion channel activity; response to reactive oxygen species; response to oxidative stress; plasma membrane
